Caption: A) Biosynthetic pathway of the PAPS sulfate donor substrate involves two enzymes, a sulfate adenylyl transferase and an adenylyl sulfate kinase. B) Following PAPS biosynthesis, the transfer of a sulfate group from PAPS to an acceptor hydroxyl group is carried out by a sulfotransferase
Paper: A Bacterial Sulfotransferase Catalyzes an Unusual Di‐Sulfation in Natural Products Biosynthesis. Conor Pulliam, et al. Chembiochem. 2025 Apr 04;26(11). PMC12135136, F1
Pathway figure: A) Biosynthetic pathway of the PAPS sulfate donor substrate involves two enzymes, a sulfate adenylyl transferase and an adenylyl sulfate kinase
